Pathway: isopentenyl diphosphate biosynthesis via DXP pathway
Organism: Trichormus variabilis (strain ATCC 29413 / PCC 7937) (Anabaena variabilis)

Class: Isoprenoid biosynthesis

Sub-pathway: isopentenyl diphosphate from 1-deoxy-D-xylulose 5-phosphate
Step 1 of 6: 1-deoxy-D-xylulose 5-phosphate reductoisomerase, gene dxr (Ava_1300), UniProt Q3MDL2, EC 1.1.1.267
  1-deoxy-D-xylulose 5-phosphate + NADPH + H(+) => 2-C-methyl-D-erythritol 4-phosphate + NADP(+) [RHEA:13717]
  Cofactors: Mg(2+), Mn(2+)
  Function: Catalyzes the NADPH-dependent rearrangement and reduction of 1-deoxy-D-xylulose-5-phosphate (DXP) to 2-C-methyl-D-erythritol 4-phosphate (MEP).
  Evidence for the pathway: by sequence model
Step 2 of 6: 2-C-methyl-D-erythritol 4-phosphate cytidylyltransferase, gene ispD (Ava_2414), UniProt Q3MAF5, EC 2.7.7.60
  2-C-methyl-D-erythritol 4-phosphate + CTP + H(+) = 4-CDP-2-C-methyl-D-erythritol + diphosphate [RHEA:13429]
  Evidence for the pathway: by sequence model
Step 3 of 6: 4-diphosphocytidyl-2-C-methyl-D-erythritol kinase, gene ispE (Ava_4887), UniProt Q3M3F2, EC 2.7.1.148
  4-CDP-2-C-methyl-D-erythritol + ATP = 4-CDP-2-C-methyl-D-erythritol 2-phosphate + ADP + H(+) [RHEA:18437]
  Function: Catalyzes the phosphorylation of the position 2 hydroxy group of 4-diphosphocytidyl-2C-methyl-D-erythritol.
  Evidence for the pathway: by sequence model
Step 4 of 6: 2-C-methyl-D-erythritol 2,4-cyclodiphosphate synthase, gene ispF (Ava_1811), UniProt Q3MC53, EC 4.6.1.12
  4-CDP-2-C-methyl-D-erythritol 2-phosphate = 2-C-methyl-D-erythritol 2,4-cyclic diphosphate + CMP [RHEA:23864]
  Cofactors: a divalent metal cation
  Function: Involved in the biosynthesis of isopentenyl diphosphate (IPP) and dimethylallyl diphosphate (DMAPP), two major building blocks of isoprenoid compounds. Catalyzes the conversion of 4-diphosphocytidyl-2-C-methyl-D-erythritol 2-phosphate (CDP-ME2P) to 2-C-methyl-D-erythritol 2,4-cyclodiphosphate (ME-CPP) with a corresponding release of cytidine 5-monophosphate (CMP).
  Evidence for the pathway: by sequence model
Step 5 of 6: 4-hydroxy-3-methylbut-2-en-1-yl diphosphate synthase (ferredoxin), gene ispG (Ava_0433), UniProt Q3MG27, EC 1.17.7.1
  (2E)-4-hydroxy-3-methylbut-2-enyl diphosphate + 2 oxidized [2Fe-2S]-[ferredoxin] + H2O = 2-C-methyl-D-erythritol 2,4-cyclic diphosphate + 2 reduced [2Fe-2S]-[ferredoxin] + H(+) [RHEA:26119]
  Cofactors: [4Fe-4S] cluster
  Function: Converts 2C-methyl-D-erythritol 2,4-cyclodiphosphate (ME-2,4cPP) into 1-hydroxy-2-methyl-2-(E)-butenyl 4-diphosphate.
  Evidence for the pathway: by sequence model
Step 6 of 6: 4-hydroxy-3-methylbut-2-enyl diphosphate reductase, gene ispH (Ava_2949), UniProt Q3M8X6, EC 1.17.7.4
  isopentenyl diphosphate + 2 oxidized [2Fe-2S]-[ferredoxin] + H2O = (2E)-4-hydroxy-3-methylbut-2-enyl diphosphate + 2 reduced [2Fe-2S]-[ferredoxin] + 2 H(+) [RHEA:24488]
  dimethylallyl diphosphate + 2 oxidized [2Fe-2S]-[ferredoxin] + H2O = (2E)-4-hydroxy-3-methylbut-2-enyl diphosphate + 2 reduced [2Fe-2S]-[ferredoxin] + 2 H(+) [RHEA:24825]
  Cofactors: [4Fe-4S] cluster
  Evidence for the pathway: by sequence model
